Data on one enzyme class from the literature (BRENDA) (part 6 of 6)
Reaction: 3-methyl-2-oxobutanoate + [dihydrolipoyllysine-residue (2-methylpropanoyl)transferase] lipoyllysine = [dihydrolipoyllysine-residue (2-methylpropanoyl)transferase] S-(2-methylpropanoyl)dihydrolipoyllysine + CO2

Organism:
- strain DSM 3757; Haloferax volcanii [Al-Mailem 2008]

Enzyme: EC 1.2.4.4: 3-methyl-2-oxobutanoate dehydrogenase (2-methylpropanoyl-transferring).

References:
[Al-Mailem 2008] Al-Mailem, D.M.; Hough, D.W.; Danson, M.J. The 2-oxoacid dehydrogenase multienzyme complex of Haloferax volcanii (2008), Extremophiles, 12, 89-96.